SynGO synapse annotation of Zdhhc2
Organism: Rattus norvegicus
Type: Gene Ontology causal activity model
Rationale: Figure 3: DHHC2 (ZDHHC2) antibody was validated by siRNA DHHC2-knockdown and westernblots. DHHC2 and PSD95 (DLG4) were enriched in PSD biochemical fractions. Confocal imaging showed DHHC2 localized to dendritic puncta and the cell body. Figure 6: TIRFM imaging revealed that more DHHC2 was recruited near the membrane upon Kyn or TTX treatment (Fig. 6, B and C; and Video 4), where PSD-95 localized (Fig. S4 A). This translocation was activity sensitive as it was reversible upon washing out of Kyn (Fig. 6 D). Furthermore, we found that Kyn or TTX steadily induced colocalization of endogenous DHHC2 with PSD-95 over 48 h (Fig. 6, E and F). Figure 7: Activity-sensitive PSD-95 palmitoylation by DHHC2 is necessary for homeostatic increase of AMPARs.. Experimental description: protein sequence validation; "Cloning and plasmid constructions - The rat cDNAs of ... DHHC2 (GenBank/EMBL/DDBJ accession no. AF228917)" GenBank AF228917 --> GenBank AAF43032 --> uniprot BLAST confirms this is accession Q9JKR5 (ZDHC2_RAT)

Annotated activities:
1. activity of Zdhhc2 [cell fractionation, cell-based assay, confocal microscopy, immunodetection assay, pharmacological assay, qualitative western immunoblotting: PMID 19596852]
   occurs in: postsynaptic density (part of glutamatergic synapse (part of hippocampal formation)) [PMID 19596852]

Gene products: Zdhhc2